lysophosphatidylglycerol 1-phosphate (cpd16220) in ModelSEED biochemistry

Formed in:
- Glycerol-3-phosphate + CDP-acylglycerol <=> CMP + lysophosphatidylglycerol 1-phosphate (rxn11261)
Consumed in:
- H2O + lysophosphatidylglycerol 1-phosphate <=> Phosphate + lysophosphatidylglycerol (rxn11354)